Organism: Homo sapiens
EC: 1.1.1.30
Copies in the complex: 4

Reactions catalysed:
(R)-3-Hydroxybutyric acid + NAD <=> Acetoacetic acid + NADH

Enzyme or complex: D-beta-hydroxybutyrate dehydrogenase, mitochondrial (BDH1, UniProt Q02338)